# Ubiquitin–Proteasome Pathway 1613937577 (PW124534)

Organism: Homo sapiens
Category: Protein

## Genes in the diagram
UBA1

## Compounds and other labels in the diagram
Adenosine monophosphate; Adenosine triphosphate

## Description
The ubiquitin-proteasome pathway is the pathway in which molecules, specifically proteins, are broken down into smaller molecules in the cytosol or in the nucleus.This pathway subsequently has effects in many other pathways and processes. This pathway uses 2 distinct steps. The first step is that the protein being broken down is tagged by multiple ubiquitin units attaching to the protein. The second step is that the protein that has been tagged degrades as it is catalyzed by the 26S proteasome. This pathway is important for DNA repair, regulating the amount of proteins, and the creation of antigen-peptide.